# 6,7,4'-trihydroxyflavanone,[reduced NADPH---hemoprotein reductase]:oxygen oxidoreductase (hydroxylating, aryl migration)
KEGG reaction R07715

Equation
6,7,4'-Trihydroxyflavanone + Oxygen + [Reduced NADPH---hemoprotein reductase] <=> 2,6,7,4'-Tetrahydroxyisoflavanone + H2O + [Oxidized NADPH---hemoprotein reductase]

Compounds
- H2O (C00001, H2O)
- Oxygen (C00007, O2)
- [Reduced NADPH---hemoprotein reductase] (C03024)
- [Oxidized NADPH---hemoprotein reductase] (C03161)
- 6,7,4'-Trihydroxyflavanone (C16232, C15H12O5)
- 2,6,7,4'-Tetrahydroxyisoflavanone (C16233, C15H12O6)

Substrate-product pairs
- 6,7,4'-Trihydroxyflavanone / 2,6,7,4'-Tetrahydroxyisoflavanone (RC01837)

Pathways
- Isoflavonoid biosynthesis (map00943)
- Biosynthesis of secondary metabolites (map01110)

Enzymes
- 2-hydroxyisoflavanone synthase (EC 1.14.14.87)

Orthologs
- 2-hydroxyisoflavanone synthase (CYP93C, K13257)
